Regulon: CscR regulon
Species: Bifidobacterium adolescentis ATCC 15703
Database: RegPrecise 3
Biological process: Sucrose utilization
Effector: Sucrose
Regulator family: LacI
Regulator locus tag: BAD_1148
Regulog: CscR - Bifidobacteria
Regulator type: Transcription factor
Size: 2 genes in 1 operons
Method: comparative genomics reconstruction; positions are relative to the first gene's start codon

Regulated operons:
- cscB-cscA. Sites: GACGTCAAACGATTGACGTC at -84 (score 7); GACGTCAAACGATTGACGAA at -70 (score 6.4). Genes: cscB (BAD_1149): Sucrose permease, major facilitator superfamily; cscA (BAD_1150): Sucrase (EC 3.2.1.26).
